VASH2
Organism: Homo sapiens

Complexes listed under this subunit:
1. VASH2 x4, SVBP x4 [PDB; PDB:6qby, PDB:6j4q, PDB:6j4p, PDB:6j4o, PDB:6j4s]